a fatty acyl-CoA + (R)-carnitine = a fatty acyl-L-carnitine + CoA
Rhea reaction RHEA:78751

Left side:
- a fatty acyl-CoA [fatty acyl-CoA(4−)]: CHEBI:77636; formula C22H31N7O17P3SR, charge -4; SMILES *C(=O)SCCNC(=O)CCNC(=O)[C@H](O)C(C)(C)COP(=O)([O-])OP(=O)([O-])OC[C@H]1O[C@@H](n2cnc3c(N)ncnc32)[C@H](O)[C@@H]1OP(=O)([O-])[O-]
- (R)-carnitine: CHEBI:16347; formula C7H15NO3, charge 0; SMILES C[N+](C)(C)C[C@H](O)CC(=O)[O-]
Right side:
- a fatty acyl-L-carnitine [fatty acyl-L-carnitine]: CHEBI:176910; formula C8H14NO4R, charge 0; SMILES *C(=O)O[C@H](CC(=O)[O-])C[N+](C)(C)C
- CoA [coenzyme A(4−)]: CHEBI:57287; formula C21H32N7O16P3S, charge -4; SMILES CC(C)(COP(=O)([O-])OP(=O)([O-])OC[C@H]1O[C@@H](n2cnc3c(N)ncnc32)[C@H](O)[C@@H]1OP(=O)([O-])[O-])[C@@H](O)C(=O)NCCC(=O)NCCS
Reaction SMILES (left to right): *C(=O)SCCNC(=O)CCNC(=O)[C@H](O)C(C)(C)COP(=O)([O-])OP(=O)([O-])OC[C@H]1O[C@@H](N2C=NC3=C2N=CN=C3N)[C@H](O)[C@@H]1OP(=O)([O-])[O-].C[N+](C)(C)C[C@H](O)CC(=O)[O-]>>*C(=O)O[C@H](CC(=O)[O-])C[N+](C)(C)C.CC(C)(COP(=O)([O-])OP(=O)([O-])OC[C@H]1O[C@@H](N2C=NC3=C2N=CN=C3N)[C@H](O)[C@@H]1OP(=O)([O-])[O-])[C@@H](O)C(=O)NCCC(=O)NCCS
Status: approved, chemically balanced.
Comment: Parent reaction
Specific form of: (R)-carnitine + an acyl-CoA = an O-acyl-(R)-carnitine + CoA (RHEA:45068)
General form of 15 reaction(s):
- octanoyl-CoA + (R)-carnitine = O-octanoyl-(R)-carnitine + CoA (RHEA:17177)
- dodecanoyl-CoA + (R)-carnitine = O-dodecanoyl-R-carnitine + CoA (RHEA:40279)
- decanoyl-CoA + (R)-carnitine = O-decanoyl-(R)-carnitine + CoA (RHEA:44828)
- tetradecanoyl-CoA + (R)-carnitine = O-tetradecanoyl-(R)-carnitine + CoA (RHEA:44832)
- (R)-carnitine + octadecanoyl-CoA = O-octadecanoyl-(R)-carnitine + CoA (RHEA:44840)
- (R)-carnitine + (9Z)-octadecenoyl-CoA = O-(9Z)-octadecenoyl-(R)-carnitine + CoA (RHEA:44856)
- 4,8-dimethylnonanoyl-CoA + (R)-carnitine = O-4,8-dimethylnonanoyl-(R)-carnitine + CoA (RHEA:44860)
- hexanoyl-CoA + (R)-carnitine = O-hexanoyl-(R)-carnitine + CoA (RHEA:44972)
- propanoyl-CoA + (R)-carnitine = O-propanoyl-(R)-carnitine + CoA (RHEA:44976)
- butanoyl-CoA + (R)-carnitine = O-butanoyl-(R)-carnitine + CoA (RHEA:44980)
- 3-methylbutanoyl-CoA + (R)-carnitine = O-3-methylbutanoyl-(R)-carnitine + CoA (RHEA:44984)
- 2-methylpropanoyl-CoA + (R)-carnitine = O-isobutanoyl-(R)-carnitine + CoA (RHEA:44988)
- 2-methylbutanoyl-CoA + (R)-carnitine = O-2-methylbutanoyl-(R)-carnitine + CoA (RHEA:44992)
- 2,6-dimethylheptanoyl-CoA + (R)-carnitine = O-2,6-dimethylheptanoyl-(R)-carnitine + CoA (RHEA:45004)
- (5E)-tetradecenoyl-CoA + (R)-carnitine = (5E)-tetradecenoyl-(R)-carnitine + CoA (RHEA:49836)
